Class: transporter

Ligands:
1. disprocynium24 (inhibitor, inhibition; pKi 7.8; human; PMID 10196521)

Target: Organic cation transporter 3
Family: Organic cation transporters (OCT)
Genes: human SLC22A3; mouse Slc22a3; rat Slc22a3